xanthine dehydrogenase
Rhea reaction RHEA:16669

Enzyme classification: EC 1.17.1.4, xanthine dehydrogenase
Equation: xanthine + NAD(+) + H2O = urate + NADH + H(+)
Left side:
- xanthine [9H-xanthine]: CHEBI:17712; formula C5H4N4O2, charge 0; SMILES O=c1[nH]c(=O)c2nc[nH]c2[nH]1
- NAD(+) [NAD(1−)]: CHEBI:57540; formula C21H26N7O14P2, charge -1; SMILES NC(=O)c1ccc[n+]([C@@H]2O[C@H](COP(=O)([O-])OP(=O)([O-])OC[C@H]3O[C@@H](n4cnc5c(N)ncnc54)[C@H](O)[C@@H]3O)[C@@H](O)[C@H]2O)c1
- H2O [water]: CHEBI:15377; formula H2O, charge 0; SMILES O
Right side:
- urate [7,9-dihydro-1H-purine-2,6,8(3H)-trione]: CHEBI:17775; formula C5H4N4O3, charge 0; SMILES O=c1[nH]c(=O)c2[nH]c(=O)[nH]c2[nH]1
- NADH [NADH(2−)]: CHEBI:57945; formula C21H27N7O14P2, charge -2; SMILES NC(=O)C1=CN([C@@H]2O[C@H](COP(=O)([O-])OP(=O)([O-])OC[C@H]3O[C@@H](n4cnc5c(N)ncnc54)[C@H](O)[C@@H]3O)[C@@H](O)[C@H]2O)C=CC1
- H(+) [hydron]: CHEBI:15378; formula H, charge 1; SMILES [H+]
Reaction SMILES (left to right): O=C1NC(=O)C2=C(NC=N2)N1.NC(=O)C1=CC=C[N+]([C@@H]2O[C@H](COP(=O)([O-])OP(=O)([O-])OC[C@H]3O[C@@H](N4C=NC5=C4N=CN=C5N)[C@H](O)[C@@H]3O)[C@@H](O)[C@H]2O)=C1.[H]O[H]>>O=C1NC(=O)C2=C(N1)NC(=O)N2.NC(=O)C1=CN([C@@H]2O[C@H](COP(=O)([O-])OP(=O)([O-])OC[C@H]3O[C@@H](N4C=NC5=C4N=CN=C5N)[C@H](O)[C@@H]3O)[C@@H](O)[C@H]2O)C=CC1.[H+]
Status: approved, chemically balanced.
Gene Ontology function: GO:0004854 xanthine dehydrogenase activity
Cross-references: M-CSA M0139; Reactome R-HSA-9727349.3; EcoCyc RXN0-901; KEGG R02103; MetaCyc RXN0-901

Enzymes curated in Swiss-Prot (24 proteins, 18 organisms):
- Arabidopsis thaliana (Mouse-ear cress): XDH2, Xanthine dehydrogenase 2 (F4JLI5; by similarity); XDH1, Xanthine dehydrogenase 1 (Q8GUQ8; experimental; PMID:14726515)
- Blastobotrys adeninivorans (Yeast) (Arxula adeninivorans): AXOR, Xanthine dehydrogenase (R4ZGN4; experimental; PMID:23773263)
- Bos taurus (Bovine): XDH, Xanthine dehydrogenase/oxidase (P80457; experimental; PMID:11005854, PMID:12421831, PMID:15148401, PMID:4352904)
- Gallus gallus (Chicken): XDH, Xanthine dehydrogenase/oxidase (P47990; experimental; PMID:6953967, PMID:7852355)
- Homo sapiens (Human): XDH, Xanthine dehydrogenase/oxidase (P47989; experimental; PMID:8670112)
- Rattus norvegicus (Rat): Xdh, Xanthine dehydrogenase/oxidase (P22985; experimental; PMID:15878860, PMID:17301076)
- Aspergillus nidulans (strain FGSC A4 / ATCC 38163 / CBS 112.46 / NRRL 194 / M139) (Emericella nidulans): hxA, Xanthine dehydrogenase (Q12553)
- Bacillus subtilis (strain 168): pucE, Probable xanthine dehydrogenase subunit E (O32143); pucD, Probable xanthine dehydrogenase subunit D (O32144); pucC, Probable xanthine dehydrogenase subunit C (O32145); pucA, Probable xanthine dehydrogenase subunit A (O32147)
- Calliphora vicina (Blue blowfly) (Calliphora erythrocephala): XDH, Xanthine dehydrogenase (P08793)
- Dictyostelium discoideum (Social amoeba): xdh, Xanthine dehydrogenase (Q54FB7)
- Drosophila melanogaster (Fruit fly): ry, Xanthine dehydrogenase (P10351)
- Drosophila pseudoobscura pseudoobscura (Fruit fly): ry, Xanthine dehydrogenase (P22811)
- Drosophila subobscura (Fruit fly): Xdh, Xanthine dehydrogenase (P91711)
- Escherichia coli (strain K12): xdhA, Putative xanthine dehydrogenase molybdenum-binding subunit XdhA (Q46799); xdhB, Putative xanthine dehydrogenase FAD-binding subunit XdhB (Q46800)
- Escherichia coli O157:H7: xdhB, Xanthine dehydrogenase FAD-binding subunit (Q8X6C5); xdhA, Xanthine dehydrogenase molybdenum-binding subunit (Q8X6C7)
- Felis catus (Cat) (Felis silvestris catus): XDH, Xanthine dehydrogenase/oxidase (Q9MYW6; by similarity)
- Mus musculus (Mouse): Xdh, Xanthine dehydrogenase/oxidase (Q00519; by similarity)
- Oryza sativa subsp. japonica (Rice): XDH, Xanthine dehydrogenase (Q6AUV1; by similarity)

Literature: PMID:11796116, PMID:11848841, PMID:11341925, PMID:2610112, PMID:4294045, PMID:8224915, PMID:14264879, PMID:4342395, PMID:6061702, PMID:11005854, PMID:6960894, PMID:18513323, PMID:3294898, PMID:3459393, PMID:18569334
